Pathway figure: Cellular protective response to MeHg through the Keap1-Nrf2 system
Paper: The Role of the Keap1/Nrf2 Pathway in the Cellular Response to Methylmercury. Yoshito Kumagai, et al. Oxid Med Cell Longev. 2013;2013:848279. PMC3710591, F7
Candidate Homo sapiens genes, from OCR of the figure and alias matching: KEAP1, CUL3, MAF
